Ligand: JB 98064
Type: synthetic organic

Targets:
1. H3 receptor [HRH3] (antagonist; pKi 7.3; human; PMID 12393057)
2. H3 receptor [Hrh3] (antagonist; pKi 7.0; rat; PMID 12393057)